MNXR195342: tryptophan 2,3-dioxygenase

Reaction: Enzyme-ferrous Fe(II) heme-CO-Tryptophan complex (MNXM1137630) = Enzyme-ferrous Fe(II) heme-Tryptophan complex (MNXM1137642) + CO (MNXM726637)
Not balanced or not checked.
Compounds:
- Enzyme-ferrous Fe(II) heme-CO-Tryptophan complex (MNXM1137630; sabiorkM:32559)
- Enzyme-ferrous Fe(II) heme-Tryptophan complex (MNXM1137642; sabiorkM:32578)
- CO (MNXM726637; chebi:17245), CO, charge 0, SMILES [C-]#[O+]
EC numbers: 1.13.11.11 (tryptophan 2,3-dioxygenase); 1.13.11.52 (indoleamine 2,3-dioxygenase)

The same reaction in each source database:
- SABIO-RK 15990: Carbon monoxide + Enzyme-ferrous Fe(II) heme-Tryptophan complex = Enzyme-ferrous Fe(II) heme-CO-Tryptophan complex
